IGF2BP1 (insulin-like growth factor 2 mRNA binding protein 1)
Signalling relations curated in SPIKE. Organism: Homo sapiens.

Upstream: LEF/TCF-BETA CATENIN activates (+) IGF2BP1 by transcription regulation [Yang 2008, PMID 19106159]
Upstream: MIRLET7D inhibits (-) IGF2BP1 [Boyerinas 2008, PMID 18413726]
Upstream: MIRLET7G inhibits (-) IGF2BP1 [Boyerinas 2008, PMID 18413726]
Downstream: IGF2BP1 activates (+) BTRC [Yang 2008, PMID 19106159]
Downstream: IGF2BP1 activates (+) GLI1 by mrna stability [Noubissi 2009, PMID 19887615]
Interacts with: ILK (Y2H) [PMID 17145710, 17353931]; FTSJ1 (Y2H) [PMID 17145710]; ARHGDIA (Y2H) [PMID 17145710, 17353931]; PUF60 (IP) [PMID 17353931]; GSK3B (Y2H) [PMID 17145710, 17353931]; PRKRA (Y2H) [PMID 17145710, 17353931]; CNBP (Y2H) [PMID 17145710, 17353931]; PSPH (Y2H) [PMID 17145710]; HLA-B (Y2H) [PMID 17145710]; IKBKE (Y2H) [PMID 17145710]; SMYD2 (Y2H) [PMID 17145710, 17353931]